# 19-(4-Hydroxyphenyl)nonadecanoyl adenylate
KEGG compound C21447

## Properties
* Formula: C35H54N5O9P
* Exact mass: 719.3659
* Mol weight: 719.80

## Reactions
* ATP + 19-(4-Hydroxyphenyl)nonadecanoate <=> Diphosphate + 19-(4-Hydroxyphenyl)nonadecanoyl adenylate (R11538, EC 6.2.1.51)
* 19-(4-Hydroxyphenyl)nonadecanoyl adenylate + Acyl-carrier protein <=> AMP + 19-(4-Hydroxyphenyl)nonadecanoyl-[acp] (R11925, EC 6.2.1.51)

## Cross-references
* PubChem: 329728070
